Benzoxazinoid biosynthesis in Escherichia coli
Subsystem of Escherichia coli str. B substr. BL21(DE3) (BioModels MODEL2408040002), a genome-scale metabolic model of Escherichia coli. It holds 1 reaction and 2 genes.
The model assigns no subsystems; reactions are grouped by the KEGG pathway of their KEGG reaction, so a group may be only a fragment of its pathway.

reaction | equation | compartment | EC | gene rule | PMID
Tryptophan synthase (indoleglycerol phosphate) | C'-(3-Indolyl)-glycerol 3-phosphate -> Glyceraldehyde 3-phosphate + Indole | cytosol | 4.1.2.8, 4.2.1.20 | trpA and trpB | -